EC 5.3.3.7: aconitate DELTA-isomerase (BRENDA)
Reaction: trans-aconitate = cis-aconitate
Class: Isomerases > Intramolecular oxidoreductases > Transposing C=C bonds
Synonyms: Isomerase, aconitate DELTA-, Aconitate isomerase, AI, ADI1, ais, aconitate-DELTA-isomerase, PrpF
KEGG pathways: C5-Branched dibasic acid metabolism
MetaCyc pathways: itaconate biosynthesis II

Protein in Pseudomonas sp. WU-0701: ais (A0A0A1H8I4) [Kobayashi 2016, Yuhara 2015]
Natural substrates and products in Pseudomonas sp. WU-0701: trans-Aconitate <=> cis-Aconitate [Kobayashi 2016, Yuhara 2015]; cis-aconitate <=> trans-aconitate [Yuhara 2015]
Substrates and products in Pseudomonas sp. WU-0701: no activity with citric acid, succinic acid, fumaric acid, and 2-oxoglutaric acid, and other dicarboxylic acids, such as itaconic acid, formic acid, citraconic acid, and maleic acid [Yuhara 2015]
Cofactors in Pseudomonas sp. WU-0701: the enzyme does not require any cofactors such as NADH and NADPH [Yuhara 2015]
Metals and ions in Pseudomonas sp. WU-0701: Ca2+ (169% activity at 1 mM) [Yuhara 2015]; Cu2+ (147% activity at 1 mM) [Yuhara 2015]; Fe2+ (177% activity at 1 mM) [Yuhara 2015]; Mg2+ (183% activity at 1 mM) [Yuhara 2015]; Mn2+ (160% activity at 1 mM) [Yuhara 2015]; Ni2+ (157% activity at 1 mM) [Yuhara 2015]; Zn2+ (128% activity at 1 mM) [Yuhara 2015]
Activators (+) in Pseudomonas sp. WU-0701: 1,10-phenanthroline (177% activity at 1 mM) [Yuhara 2015]; dithiothreitol (166% activity at 1 mM) [Yuhara 2015]
Inhibitors (-) in Pseudomonas sp. WU-0701: Ag+ (9% residual activity at 1 mM) [Yuhara 2015]; EDTA (84% residual activity at 1 mM) [Yuhara 2015]; glycerol (78% residual activity at 20% (v/v)) [Yuhara 2015]; Hg2+ (5% residual activity at 1 mM) [Yuhara 2015]; Mo4+ (58% residual activity at 1 mM) [Yuhara 2015]
KM in Pseudomonas sp. WU-0701: 5.9 mM for cis-aconitate (at pH 6.0 and 37°C) [Yuhara 2015]; 8 mM for trans-aconitate (at pH 6.0 and 37°C) [Yuhara 2015]
kcat in Pseudomonas sp. WU-0701: 4500 s-1 for cis-aconitate (at pH 6.0 and 37°C) [Yuhara 2015]; 15000 s-1 for trans-aconitate (at pH 6.0 and 37°C) [Yuhara 2015]
kcat/KM in Pseudomonas sp. WU-0701: 190 mM-1 s-1 for trans-aconitate (at pH 6.0 and 37°C) [Yuhara 2015]; 760 mM-1 s-1 for cis-aconitate (at pH 6.0 and 37°C) [Yuhara 2015]
Specific activity in Pseudomonas sp. WU-0701: 4.16 µmol/min/mg (cell-free extract, at pH 7.0 and 37°C) [Yuhara 2015]; 1267 µmol/min/mg (after 305fold purification, at pH 7.0 and 37°C) [Yuhara 2015]
Subunits in Pseudomonas sp. WU-0701: x * 26500, His-tagged enzyme, SDS-PAGE [Kobayashi 2016]; monomer (1 * 25000, SDS-PAGE) [Yuhara 2015]
Molecular weight in Pseudomonas sp. WU-0701: 25300 Da (gel filtration) [Yuhara 2015]
pH optimum in Pseudomonas sp. WU-0701: 7 [Kobayashi 2016]; 6 [Yuhara 2015]
pH range in Pseudomonas sp. WU-0701: 5 (more than 50% activity between pH 4.0 and 6.0) [Yuhara 2015]
Temperature optimum in Pseudomonas sp. WU-0701: 37 °C [Kobayashi 2016, Yuhara 2015]
Temperature range in Pseudomonas sp. WU-0701: 20-50 °C (about 50% activity at 20°C, about 90-100% activity at 30-37°C, about 70% activity at 40°C, about 35% activity at 50°C, about 20% activity at 60 and 70°C) [Yuhara 2015]
Cloning in Pseudomonas sp. WU-0701: expressed in Escherichia coli Rosetta 2(DE3) cells [Kobayashi 2016]
Purification in Pseudomonas sp. WU-0701: CM-Sepharose column chromatography, Bio-Scale CHT5-I column chromatography, and Superdex 200 gel filtration [Yuhara 2015]
Names used in Pseudomonas sp. WU-0701: Aconitate isomerase [Kobayashi 2016, Yuhara 2015]; ais [Kobayashi 2016, Yuhara 2015]

Protein in Zea mays: studied in [Thompson 1997, Thompson 1990, Zemlyanukhin 1993, Tkacheva 1993]
Substrates and products in Zea mays: trans-Aconitate -> cis-Aconitate [Thompson 1997, Thompson 1990, Zemlyanukhin 1993, Tkacheva 1993]
KM in Zea mays: 3.3 mM for trans-aconitate [Tkacheva 1993]
Localisation in Zea mays: cytoplasm (almost 90% of the activity) [Tkacheva 1993]; mitochondrion (low activity) [Tkacheva 1993]
Source tissue in Zea mays: leaf [Thompson 1997, Thompson 1990, Zemlyanukhin 1993]; root [Thompson 1997, Thompson 1990, Zemlyanukhin 1993]; scutellum [Zemlyanukhin 1993, Tkacheva 1993]; coleoptile (of germinating seeds) [Tkacheva 1993]; root (of germinating seeds) [Tkacheva 1993]; seed [Tkacheva 1993]
Molecular weight in Zea mays: 80000 Da (gel filtration) [Tkacheva 1993]
pH optimum in Zea mays: 8 [Tkacheva 1993]
Application in Zea mays: analysis (a simple sensitive and specific method for measuring aconitate isomerase in plants, which depends on the release of tritium from labeled trans-aconitate) [Thompson 1990]; analysis (method for estimation of enzyme activity in plant material) [Zemlyanukhin 1993]

Protein in Pseudomonas putida: studied in [Seltzer 1972, Klinman 1971a, Klinman 1971b]
Reaction and mechanism in Pseudomonas putida: trans-aconitate = cis-aconitate (a single catalytic base is found on the enzyme surface, the mechanism involves deprotonation to form a carbanion) [Seltzer 1972, Klinman 1971b]
Substrates and products in Pseudomonas putida: trans-Aconitate -> cis-Aconitate (r) [Seltzer 1972]; trans-Aconitate -> cis-Aconitate [Klinman 1971a, Klinman 1971b]
Activators (+) in Pseudomonas putida: glycerol (increases activity) [Klinman 1971a]
KM in Pseudomonas putida: 0.18-7.7 mM for cis-aconitate (Km-value is pH-dependent and increases from 0.18 mM at pH 7.15 to 7.7 mM at pH 9.25) [Klinman 1971a]; 1.05-1.9 mM for cis-aconitate (in presence of 20% glycerol, over a 4fold range in enzyme concentration, the Km-value is inversely dependent on the enzyme concentration) [Klinman 1971a]; 9-25 mM for cis-aconitate (in absence of glycerol, over a 4fold range in enzyme concentration, the Km-value is inversely dependent on the enzyme concentration) [Klinman 1971a]
Specific activity in Pseudomonas putida: 116 µmol/min/mg [Klinman 1971a]
Source tissue in Pseudomonas putida: culture condition:trans-aconitate-grown cell [Klinman 1971a]
Molecular weight in Pseudomonas putida: 78000 Da (gel filtration) [Seltzer 1972, Klinman 1971a]
pH optimum in Pseudomonas putida: 8.5 [Klinman 1971a]
pH range in Pseudomonas putida: 7.5-9.3 (pH 7.5: about 30% of maximal activity, pH 9.3: about 80% loss of activity) [Klinman 1971a]
Purification in Pseudomonas putida: partial [Klinman 1971a]

Protein in Triticum aestivum: studied in [Thompson 1997, Thompson 1990]
Substrates and products in Triticum aestivum: trans-Aconitate -> cis-Aconitate [Thompson 1997, Thompson 1990]
Source tissue in Triticum aestivum: no activity in mature seed [Thompson 1997]; root (weak activity) [Thompson 1997]; shoot [Thompson 1997]; leaf [Thompson 1990]; root [Thompson 1990]
Application in Triticum aestivum: analysis (a simple sensitive and specific method for measuring aconitate isomerase in plants, which depends on the release of tritium from labeled trans-aconitate) [Thompson 1990]

Protein in Brassica oleracea: var. botrytis, weak activity [Thompson 1997]; studied in [Thompson 1990]
Substrates and products in Brassica oleracea: trans-Aconitate -> cis-Aconitate [Thompson 1997, Thompson 1990]
Source tissue in Brassica oleracea: leaf [Thompson 1997, Thompson 1990]; no activity in immature inflorescence [Thompson 1997]; floret [Thompson 1990]
Application in Brassica oleracea: analysis (a simple sensitive and specific method for measuring aconitate isomerase in plants, which depends on the release of tritium from labeled trans-aconitate) [Thompson 1990]

Protein in Ustilago maydis: studied in [Geiser 2016]
Natural substrates and products in Ustilago maydis: cis-aconitate <=> trans-aconitate [Geiser 2016]
Localisation in Ustilago maydis: cytosol [Geiser 2016]
Cloning in Ustilago maydis: expressed in Escherichia coli Rosetta 2 (DE3) cells [Geiser 2016]
Names used in Ustilago maydis: aconitate-DELTA-isomerase [Geiser 2016]; ADI1 [Geiser 2016]

Protein in Glycine max: studied in [Thompson 1997, Thompson 1990]
Substrates and products in Glycine max: trans-Aconitate -> cis-Aconitate [Thompson 1997, Thompson 1990]
Source tissue in Glycine max: leaf [Thompson 1997]; leaf (weak activity) [Thompson 1990]; seed (immature) [Thompson 1990]

Protein in Spinacia oleracea: weak activity [Thompson 1997]; studied in [Thompson 1990]
Substrates and products in Spinacia oleracea: trans-Aconitate -> cis-Aconitate [Thompson 1997, Thompson 1990]
Source tissue in Spinacia oleracea: leaf [Thompson 1997, Thompson 1990]
Application in Spinacia oleracea: analysis (a simple sensitive and specific method for measuring aconitate isomerase in plants, which depends on the release of tritium from labeled trans-aconitate) [Thompson 1990]

Protein in Raphanus sativus: studied in [Thompson 1990]
Substrates and products in Raphanus sativus: trans-Aconitate -> cis-Aconitate [Thompson 1990]
Source tissue in Raphanus sativus: leaf [Thompson 1990]; tuberous root [Thompson 1990]
Application in Raphanus sativus: analysis (a simple sensitive and specific method for measuring aconitate isomerase in plants, which depends on the release of tritium from labeled trans-aconitate) [Thompson 1990]

Protein in Shewanella oneidensis: prpF (Q8EJW4) [Rocco 2017]
Natural substrates and products in Shewanella oneidensis: trans-Aconitate <=> cis-Aconitate [Rocco 2017]
Substrates and products in Shewanella oneidensis: 4-methyl-cis-aconitate <=> 2-methyl-cis-aconitate [Rocco 2017]
Names used in Shewanella oneidensis: Aconitate isomerase [Rocco 2017]; PrpF [Rocco 2017]

Protein in Agropyron cristatum: studied in [Thompson 1997]
Substrates and products in Agropyron cristatum: trans-Aconitate -> cis-Aconitate [Thompson 1997]
Source tissue in Agropyron cristatum: leaf [Thompson 1997]; root [Thompson 1997]

Protein in Cucumis sativus: weak activity [Thompson 1997]
Substrates and products in Cucumis sativus: trans-Aconitate -> cis-Aconitate [Thompson 1997]
Source tissue in Cucumis sativus: leaf [Thompson 1997]; no activity in fruit [Thompson 1997]

Protein in Narcissus tazetta: weak activity [Thompson 1997]
Substrates and products in Narcissus tazetta: trans-Aconitate -> cis-Aconitate [Thompson 1997]
Source tissue in Narcissus tazetta: leaf [Thompson 1997]; no activity in bulb [Thompson 1997]

Protein in Solanum tuberosum: studied in [Thompson 1990]
Substrates and products in Solanum tuberosum: trans-Aconitate -> cis-Aconitate [Thompson 1990]
Source tissue in Solanum tuberosum: tuber [Thompson 1990]
Application in Solanum tuberosum: analysis (a simple sensitive and specific method for measuring aconitate isomerase in plants, which depends on the release of tritium from labeled trans-aconitate) [Thompson 1990]

Protein in Asarum europaeum / Phacelia tanacetifolia: studied in [Zemlyanukhin 1993]
Substrates and products in Asarum europaeum / Phacelia tanacetifolia: trans-Aconitate -> cis-Aconitate [Zemlyanukhin 1993]
Source tissue in Asarum europaeum / Phacelia tanacetifolia: leaf [Zemlyanukhin 1993]
Application in Asarum europaeum / Phacelia tanacetifolia: analysis (method for estimation of enzyme activity in plant material) [Zemlyanukhin 1993]

Protein in Pseudomonas fluorescens: studied in [Watanabe 1997]
Substrates and products in Pseudomonas fluorescens: trans-Aconitate -> cis-Aconitate [Watanabe 1997]
Source tissue in Pseudomonas fluorescens: culture condition:trans-aconitate-grown cell [Watanabe 1997]

Protein in Equisetum arvense: weak activity [Thompson 1997]
Substrates and products in Equisetum arvense: trans-Aconitate -> cis-Aconitate [Thompson 1997]
Source tissue in Equisetum arvense: shoot [Thompson 1997]

Protein in Lactuca sativa: studied in [Thompson 1997]
Substrates and products in Lactuca sativa: trans-Aconitate -> cis-Aconitate [Thompson 1997]
Source tissue in Lactuca sativa: leaf [Thompson 1997]

Protein in Bromus inermis: studied in [Zemlyanukhin 1993]
Substrates and products in Bromus inermis: trans-Aconitate -> cis-Aconitate [Zemlyanukhin 1993]
Application in Bromus inermis: analysis (method for estimation of enzyme activity in plant material) [Zemlyanukhin 1993]

Protein in Pseudomonas putida A 3.12: studied in [Klinman 1971a]
Substrates and products in Pseudomonas putida A 3.12: trans-Aconitate -> cis-Aconitate [Klinman 1971a]

Protein in Alcaligenes faecalis / Alcaligenes faecalis 1474 / Burkholderia gladioli / Burkholderia gladioli 8810 / Clostridium butyricum / Clostridium butyricum 1391 / Pantoea agglomerans Mei3 / Pseudomonas fluorescens 13525 / Pseudomonas fluorescens LRB3W1 / Pseudomonas marginalis / Pseudomonas marginalis Shizu: studied in [Watanabe 1997]
Substrates and products in Alcaligenes faecalis / Alcaligenes faecalis 1474 / Burkholderia gladioli / Burkholderia gladioli 8810 / Clostridium butyricum / Clostridium butyricum 1391 / Pantoea agglomerans Mei3 / Pseudomonas fluorescens 13525 / Pseudomonas fluorescens LRB3W1 / Pseudomonas marginalis / Pseudomonas marginalis Shizu: trans-Aconitate -> cis-Aconitate [Watanabe 1997]

Protein in Enterobacter cloacae / Enterobacter cloacae Mul1 / Pantoea agglomerans DW1 / Pantoea ananatis TM2: mulberry [Watanabe 1997]
Substrates and products in Enterobacter cloacae / Enterobacter cloacae Mul1 / Pantoea agglomerans DW1 / Pantoea ananatis TM2: trans-Aconitate -> cis-Aconitate [Watanabe 1997]

Protein in Pantoea agglomerans: pv. milletiae strain 301749; mulberry [Watanabe 1997]
Substrates and products in Pantoea agglomerans: trans-Aconitate -> cis-Aconitate [Watanabe 1997]

Protein in Pantoea ananatis: mulberry; Mulberry pyralid; and strains 301720, 301718 and 101722 isolated from rice [Watanabe 1997]
Substrates and products in Pantoea ananatis: trans-Aconitate -> cis-Aconitate [Watanabe 1997]

Protein in Pantoea ananatis 301720: and strains 301720, 301718 and 101722 isolated from rice [Watanabe 1997]
Substrates and products in Pantoea ananatis 301720: trans-Aconitate -> cis-Aconitate [Watanabe 1997]

Protein in Pantoea ananatis Mei7: Mulberry pyralid [Watanabe 1997]
Substrates and products in Pantoea ananatis Mei7: trans-Aconitate -> cis-Aconitate [Watanabe 1997]

Protein in Pseudomonas syringae: pv. coronafaciens; pv. morsprunorum; pv. broussnetiae; pv. mori; pv. maculicola H330, not pv. maculicola H1 and H3-9; pv. glycinea; pv. lachrymans; pv. phaseolicola; pv. atropurpurea [Watanabe 1997]
Substrates and products in Pseudomonas syringae: trans-Aconitate -> cis-Aconitate [Watanabe 1997]

Protein in Pseudomonas viridiflava: and strain M303; Brassica campestris [Watanabe 1997]
Substrates and products in Pseudomonas viridiflava: trans-Aconitate -> cis-Aconitate [Watanabe 1997]

Protein in Pseudomonas viridiflava M328: and strain M303 [Watanabe 1997]
Substrates and products in Pseudomonas viridiflava M328: trans-Aconitate -> cis-Aconitate [Watanabe 1997]

Protein in Serratia marcescens / Serratia marcescens F-1-1: isolated from Salvia splendens [Watanabe 1997]
Substrates and products in Serratia marcescens / Serratia marcescens F-1-1: trans-Aconitate -> cis-Aconitate [Watanabe 1997]

Protein in no activity in Apium graveolens / no activity in Daucus carota: leaf, root [Thompson 1997]

Protein in no activity in Araucaria excelsa: root [Thompson 1997]

Protein in no activity in Elaeis oleifera: leaf blade [Thompson 1997]

Protein in no activity in Malus domestica: leaf, fruit [Thompson 1997]

References:
[Seltzer 1972] Seltzer, S. cis-trans Isomerization (1972), The Enzymes, 3rd Ed. (Boyer, P. D. , ed. ), 6, 381-406.
[Klinman 1971a] Klinman, J.P.; Rose, I.A. Purification and kinetic properties of aconitate isomerase from Pseudomonas putida (1971), Biochemistry, 10, 2253-2259.
[Klinman 1971b] Klinman, J.P.; Rose, I.A. Mechanism of the aconitate isomerase reaction (1971), Biochemistry, 10, 2259-2266.
[Watanabe 1997] Watanabe, K.; Katsuhara, M.; Nakao, H.; Sato, M. Detection and molecular analysis of plant- and insect-associated bacteria harboring aconitate isomerase involved in biosynthesis of trans-aconitic acid as antifeedant in brown planthopper (1997), Curr. Microbiol., 35, 97-102.
[Thompson 1997] Thompson, J.F.; Schaefer, S.C.; Madison, J.T. Role of aconitate isomerase in trans-aconitate accumulation in plants (1997), J. Agric. Food Chem., 45, 3684-3688.
[Thompson 1990] Thompson, J.F.; Schaefer, S.C.; Madison, J.T. Determination of aconitate isomerase in plants (1990), Anal. Biochem., 184, 39-47.
[Zemlyanukhin 1993] Zemlyanukhin, L.A.; Tkacheva, T.I. A new method for estimation of aconitate isomerase activity in plant material (1993), Fiziol. Rast. (Moscow), 40, 157-160.
[Tkacheva 1993] Tkacheva, T.I.; Zemlyanukhin, L.A. Characterization of aconitate isomerase from maize seeds, its intracellular location and dynamics during germination (1993), Fiziol. Rast. (Moscow), 40, 84-187.
[Kobayashi 2016] Kobayashi, K.; Maruebi, J.; Kirimura, K. Bioproduction of trans-aconitic acid from citric acid by whole-cell reaction of Escherichia coli heterologously expressing the aconitate isomerase gene from Pseudomonas sp. WU-0701 (2016), ChemistrySelect, 1, 1467-1471 .
[Yuhara 2015] Yuhara, K.; Yonehara, H.; Hattori, T.; Kobayashi, K.; Kirimura, K. Enzymatic characterization and gene identification of aconitate isomerase, an enzyme involved in assimilation of trans-aconitic acid, from Pseudomonas sp. WU-0701 (2015), FEBS J., 282, 4257-4267 .
[Geiser 2016] Geiser, E.; Przybilla, S.; Friedrich, A.; Buckel, W.; Wierckx, N.; Blank, L.; B๖lker, M. Ustilago maydis produces itaconic acid via the unusual intermediate trans-aconitate (2016), Microb. Biotechnol., 9, 116-126 .
[Rocco 2017] Rocco, C.J.; Wetterhorn, K.M.; Garvey, G.S.; Rayment, I.; Escalante-Semerena, J.C. The PrpF protein of Shewanella oneidensis MR-1 catalyzes the isomerization of 2-methyl-cis-aconitate during the catabolism of propionate via the AcnD-dependent 2-methylcitric acid cycle (2017), PLoS ONE, 12, e0188130 .